Organism: Geotalea uraniireducens (strain Rf4) (Geobacter uraniireducens)

Sub-pathway: (S)-tetrahydrodipicolinate from L-aspartate
Step 3 of 4: 4-hydroxy-tetrahydrodipicolinate synthase, gene dapA (Gura_0234), UniProt A5GD89, EC 4.3.3.7
  L-aspartate 4-semialdehyde + pyruvate = (2S,4S)-4-hydroxy-2,3,4,5-tetrahydrodipicolinate + H2O + H(+) [RHEA:34171]
  Location: Cytoplasm
  Function: Catalyzes the condensation of (S)-aspartate-beta-semialdehyde [(S)-ASA] and pyruvate to 4-hydroxy-tetrahydrodipicolinate (HTPA).
  Evidence for the pathway: by sequence model
Step 4 of 4: 4-hydroxy-tetrahydrodipicolinate reductase, gene dapB (Gura_0235), UniProt A5GD90, EC 1.17.1.8
  (S)-2,3,4,5-tetrahydrodipicolinate + NAD(+) + H2O = (2S,4S)-4-hydroxy-2,3,4,5-tetrahydrodipicolinate + NADH + H(+) [RHEA:35323]
  (S)-2,3,4,5-tetrahydrodipicolinate + NADP(+) + H2O = (2S,4S)-4-hydroxy-2,3,4,5-tetrahydrodipicolinate + NADPH + H(+) [RHEA:35331]
  Location: Cytoplasm
  Evidence for the pathway: by sequence model

Sub-pathway: LL-2,6-diaminopimelate from (S)-tetrahydrodipicolinate (aminotransferase route)
Step 1 of 1: LL-diaminopimelate aminotransferase, gene dapL (Gura_0238), UniProt A5GD93, EC 2.6.1.83
  (2S,6S)-2,6-diaminopimelate + 2-oxoglutarate = (S)-2,3,4,5-tetrahydrodipicolinate + L-glutamate + H2O + H(+) [RHEA:23988]
  Cofactors: pyridoxal 5'-phosphate
  Function: Involved in the synthesis of meso-diaminopimelate (m-DAP or DL-DAP), required for both lysine and peptidoglycan biosynthesis. Catalyzes the direct conversion of tetrahydrodipicolinate to LL-diaminopimelate.
  Evidence for the pathway: by sequence model

Pathway: L-lysine biosynthesis via DAP pathway (amino-acid biosynthesis) in Geotalea uraniireducens (strain Rf4) (Geobacter uraniireducens).
